Leflunomide
organism not stated, Comparative Toxicogenomics Database, MeSH D000077339

Leflunomide metabolite results in decreased activity of protein:
- DHODH (PMID 10878284)

Leflunomide results in decreased activity of protein:
- DHODH (PMID 19751817)

Effects on cell and tissue processes:
- Leflunomide results in increased apoptotic process, in T-Lymphocytes, Cell Line, Tumor (PMID 11377554)
- Leflunomide affects cell cycle, in T-Lymphocytes, Cells, Cultured (PMID 7871569)
- Leflunomide inhibits the reaction [IL2 protein results in increased cell population proliferation], in T-Lymphocytes, Cells, Cultured (PMID 7871569)
- Leflunomide inhibits the reaction [Mitogens results in increased cell population proliferation], in T-Lymphocytes, Cells, Cultured (PMID 7871569)
